MNXR165820: N-methylcoclaurine 3'-monooxygenase

Reaction: reduced [NADPH--hemoprotein reductase] + O2 + (S)-N-methylcoclaurine = oxidized [NADPH--hemoprotein reductase] + (S)-3'-hydroxy-N-methylcoclaurine + H2O
Not balanced or not checked.
Compounds:
- reduced [NADPH--hemoprotein reductase] (MNXM1090405; rheaG:11964)
- O2 (MNXM735438; chebi:15379), O2, charge 0, SMILES O=O
- (S)-N-methylcoclaurine (MNXM934; chebi:57993), C18H22NO3, charge 1, SMILES COC1=CC2=C(C=C1O)[C@H](CC1=CC=C(O)C=C1)[NH+](C)CC2
- oxidized [NADPH--hemoprotein reductase] (MNXM1090406; rheaG:11965)
- (S)-3'-hydroxy-N-methylcoclaurine (MNXM1452; chebi:58010), C18H22NO4, charge 1, SMILES COC1=CC2=C(C=C1O)[C@H](CC1=CC=C(O)C(O)=C1)[NH+](C)CC2
- H2O (WATER; mnx:WATER), H2O, charge 0, SMILES [H]O[H]
EC numbers: 1.14.14.102 (N-methylcoclaurine 3'-monooxygenase)

The same reaction in each source database:
- Rhea 16649: (S)-N-methylcoclaurine + reduced [NADPH--hemoprotein reductase] + O2 = (S)-3'-hydroxy-N-methylcoclaurine + oxidized [NADPH--hemoprotein reductase] + H2O + H(+)
